Pathway figure: The Action circTTN Competitively Sponging miR-432 Mediating Myoblast Proliferation and Differentiation
Paper: Circular RNA TTN Acts As a miR-432 Sponge to Facilitate Proliferation and Differentiation of Myoblasts via the IGF2/PI3K/AKT Signaling Pathway. Xiaogang Wang, et al. Mol Ther Nucleic Acids. 2019 Dec 6;18:966-980. PMC6881651, Figure 10
Automatic matches of the figure's words to Homo sapiens gene names (unchecked): IGF2, MYOD1, PCNA, CDK2, MYF5, CCND1, MYOG

Caption: Model of the Action circTTN Competitively Sponging miR-432 Mediating Myoblast Proliferation and Differentiation
